JWS Online model veening1


The SBML for this model was obtained from the BioModels database (BioModels ID: BIOMD0000000240) Biomodels notes: Figure 7A and 7B is reproduced here. We got the following useful information for curation from the authors. In the paper, the x-axis is mislabelled by a factor of 5, and also the values for 3 of the parameters are incorrect in the paper. The parameters and their correct values are 1) Kdim (K1 for aprE, in the paper)= 12, 2) kphos (kph, in the paper) = 0.004, and 3) kdephos (kdeph, in the paper) = 0.15. All these are implemented in the model. The model was simulated and integrated using Copasi JWS Online curation: This model was curated by reproducing the figures as described in the BioModels Notes. No additional changes were made.

Transient heterogeneity in extracellular protease production by Bacillus subtilis.

  • Jan-Willem Veening
  • Oleg A Igoshin
  • Robyn T Eijlander
  • Reindert Nijland
  • Leendert W Hamoen
  • Oscar P Kuipers
Mol. Syst. Biol. 2008; 4 : 184
Abstract
The most sophisticated survival strategy Bacillus subtilis employs is the differentiation of a subpopulation of cells into highly resistant endospores. To examine the expression patterns of non-sporulating cells within heterogeneous populations, we used buoyant density centrifugation to separate vegetative cells from endospore-containing cells and compared the transcriptome profiles of both subpopulations. This demonstrated the differential expression of various regulons. Subsequent single-cell analyses using promoter-gfp fusions confirmed our microarray results. Surprisingly, only part of the vegetative subpopulation highly and transiently expresses genes encoding the extracellular proteases Bpr (bacillopeptidase) and AprE (subtilisin), both of which are under the control of the DegU transcriptional regulator. As these proteases and their degradation products freely diffuse within the liquid growth medium, all cells within the clonal population are expected to benefit from their activities, suggesting that B. subtilis employs cooperative or even altruistic behavior. To unravel the mechanisms by which protease production heterogeneity within the non-sporulating subpopulation is established, we performed a series of genetic experiments combined with mathematical modeling. Simulations with our model yield valuable insights into how population heterogeneity may arise by the relatively long and variable response times within the DegU autoactivating pathway.

1e-15 litre
1.0 item
Compartments (id, dimensions, size)
univ 3.0 1.0
Species (id, initial quantity, compartment)
AprE 0.0 univ
DegU 0.0 univ
DegUP 0.0 univ
Dim 0.0 univ
mAprE 0.0 univ
mDegU 0.0 univ

Reactions (id, equation, then rate law)
AprEdeg AprE > ∅

kdeg * AprE
AprEsyn ∅ > AprE

ksyn * mAprE * univ
DimerAss {2.0}DegUP > Dim

ka * pow(DegUP, 2)
DimerDis Dim > {2.0}DegUP

kd * Dim
degradation1 DegU > ∅

kdeg * DegU * univ
degradation2 DegUP > ∅

kdeg * DegUP * univ
degradation3 Dim > ∅

kdeg * Dim * univ
degradationmRNA mDegU > ∅

kdegm * mDegU
dephosphorylation DegUP > DegU

kdephos * DegUP
mRNAAprEdeg mAprE > ∅

kdegm * mAprE
mRNAAprEsyn ∅ > mAprE

Kr1 / (R + Kr1) * (Iro * (Dim * univ / Kdim + 1) / (1 + Dim * univ / Kdim + pow(Dim * univ, 2) / pow(Kdim, 2) + R / Kr) + Irmax * pow(Dim * univ, 2) / (pow(Kdim, 2) * (1 + Dim * univ / Kdim + pow(Dim * univ, 2) / pow(Kdim, 2) + R / Kr)))
phosphorylation DegU > DegUP

kphos * DegU
synthesisDegU ∅ > DegU

ksyn1 * mDegU * univ
synthesismRNA ∅ > mDegU

Io * K / (Dim * univ + K) + Imax * Dim * univ / (Dim * univ + K)

Global parameters

Id Value
DegU_Total 0.0
Imax 0.048
Io 0.004
Irmax 0.4
Iro 0.02
K 7.0
Kdim 12.0
Kr 7.0
Kr1 7.0
R 7.0
V 1.0
ka 0.025
kd 0.1
kdeg 0.0004
kdegA 0.0001
kdegm 0.01
kdephos 0.0
kphos 0.0
ksyn 0.04
ksyn1 0.04
p 0.15
q 0.004
ratio 0.026666667

Local parameters

Id Value Reaction

Assignment rules

DegU_Total = DegU + DegUP + 2.0 * Dim
kdephos = q / ratio
kphos = ratio * p

Rate rules

Algebraic rules

Trigger Assignments